Pyrimidine utilization (SEED subsystem)

Functional roles, each with the reactions it catalyses.

Dihydropyrimidine dehydrogenase [NADP+] (EC 1.3.1.2)
  rxn00720: NADP + Hydrouracil <=> NADPH + H+ + Uracil
  rxn01028: NADP + Dihydrothymine <=> NADPH + H+ + Thymine
Dihydropyrimidinase (EC 3.5.2.2)
  rxn01626: H2O + Hydrouracil <=> H+ + 3-Ureidopropanoate
  rxn02190: H2O + Dihydrothymine <=> H+ + 3-Ureidoisobutyrate
Beta-ureidopropionase (EC 3.5.1.6)
  rxn00654: H2O + 2 H+ + 3-Ureidopropanoate => CO2 + NH3 + beta-Alanine
  rxn03188: H2O + 2 H+ + 3-Ureidoisobutyrate => CO2 + NH3 + 3-Aminoisobutanoate

Class: Nucleosides and Nucleotides > Pyrimidines